Relations of Homo sapiens MAP2K1 in PhosphoSitePlus, through Pathway Commons

MAP2K1 changes the state of MAPK1 [PMID 1330321, 1381507, 3287375, 7559390, 7651428, 7898932 and 983 more]; MAPK3 [PMID 1330321, 1381507, 1835084, 3287375, 7535768, 7559390 and 1109 more].
MAP2K1 controls phosphorylation of GSK3B [PMID 10995469, 11495916, 12228224, 12522140, 12764143, 12890758 and 128 more]; HSF1 [PMID 15760475, 18220336, 19276368, 19690332, 20068231, 21983960 and 50 more]; KRT8 [PMID 9211903, 10623656, 11781324, 11788583, 15368451, 15707998 and 24 more]; MACC1 [PMID 34247190]; MAPK1 [PMID 1330321, 1381507, 7559390, 7651428, 7898932, 7992057 and 938 more]; MAPK3 [PMID 1330321, 1381507, 1835084, 7535768, 7559390, 7651428 and 1060 more]; MLXIP [PMID 36398713]; PGR [PMID 7476977, 8702648, 10628747, 10655479, 11110801, 11509655 and 15 more]; RAF1 [PMID 7542586, 8876196, 9020159, 9234708, 9823899, 9933647 and 106 more]; TARDBP [PMID 25814448, 28167528]; XRCC6 [PMID 34635772].
MAP2K1 has its phosphorylation controlled by ARAF [PMID 7731726, 8131746, 8621729, 10206983, 10341237, 11042690 and 109 more]; BRAF [PMID 1330321, 7706312, 7731720, 7731726, 7760835, 7898932 and 151 more]; CDK1 [PMID 8114697, 9351825, 10567369, 12586835, 12609978, 14993270 and 12 more]; CDK5 [PMID 8114697, 9351825, 10567369, 12609978, 14993270, 19574224 and 7 more]; CHEK1 [PMID 21851590]; MAP3K8 [PMID 7731726, 7935374, 8131746, 8394352, 8621729, 8631303 and 110 more]; MAPK1 [PMID 8013650, 8114697, 9351825, 10567369, 12609978, 14993270 and 18 more]; MAPK3 [PMID 8013650, 8114697, 9351825, 10567369, 12609978, 14993270 and 14 more]; PAK1 [PMID 9351825, 9416003, 11948406, 12876277, 14993270, 16129686 and 15 more]; PDPK1 [PMID 7731726, 8131746, 8621729, 10206983, 11042690, 11279135 and 88 more]; PLK1 [PMID 7731726, 8131746, 8621729, 10206983, 11042690, 11279135 and 99 more]; RAF1 [PMID 1330321, 7706312, 7731720, 7731726, 7760835, 7898932 and 163 more].
MAP2K1 has its state changed by ARAF [PMID 7565670, 7565795, 7731720, 7731726, 7929275, 7935411 and 144 more]; BRAF [PMID 1330321, 7565670, 7565795, 7706312, 7731720, 7731726 and 191 more]; MAPK1 [PMID 7565670, 7565795, 7731720, 7929275, 7935411, 8013650 and 57 more]; MAPK3 [PMID 7565670, 7565795, 7731720, 7929275, 7935411, 8013650 and 53 more]; RAF1 [PMID 1330321, 7565670, 7565795, 7706312, 7731720, 7731726 and 200 more].